Reaction: 1,1,1-trichloro-2,2-bis(4-chlorophenyl)ethane (MNXM2659) + O2 (MNXM735438) = (1S,2S)-DDT-2,3-dihydrodiol (MNXM4161)
Not balanced or not checked.
Compounds:
- 1,1,1-trichloro-2,2-bis(4-chlorophenyl)ethane (MNXM2659; chebi:16130), C14H9Cl5, charge 0, SMILES ClC1=CC=C(C(C2=CC=C(Cl)C=C2)C(Cl)(Cl)Cl)C=C1
- O2 (MNXM735438; chebi:15379), O2, charge 0, SMILES O=O
- (1S,2S)-DDT-2,3-dihydrodiol (MNXM4161; chebi:46743), C14H11Cl5O2, charge 0, SMILES O[C@@H]1C(Cl)=CC=C(C(C2=CC=C(Cl)C=C2)C(Cl)(Cl)Cl)[C@@H]1O

The same reaction in each source database:
- KEGG: DDT + Oxygen <=> cis-2,3-Dihydrodiol 1,1,1-trichloro-2,2-bis(4'-chlorophenyl)ethane
- ModelSEED: O2 + 2 H+ + DDT = cis-2,3-Dihydrodiol DDT

Names: R05492
EC numbers: 1.14.99.-
Source identifiers: KEGG R05492, ModelSEED rxn03785
MetaNetX MNXR109630
